MNXR174651: Mg2+-ATPase

Reaction: H(+) [side 1] + PS(20:0/18:1(9Z)) [side 2] + ADP [side 1] + phosphate [side 1] = PS(20:0/18:1(9Z)) [side 1] + ATP [side 1] + H2O [side 1]
Mass and charge balanced. Transport between compartments.
Compounds:
- H(+) (MNXM1; mnx:PROTON), H, charge 1, SMILES [H+]
- PS(20:0/18:1(9Z)) (MNXM32589; chebi:184236), C44H84NO10P, charge 0, SMILES CCCCCCCC/C=C\CCCCCCCC(=O)O[C@H](COC(=O)CCCCCCCCCCCCCCCCCCC)COP(=O)(O)OC[C@H](N)C(=O)O
- ADP (MNXM40333; chebi:456216), C10H12N5O10P2, charge -3, SMILES NC1=NC=NC2=C1N=CN2[C@@H]1O[C@H](COP(=O)([O-])OP(=O)([O-])[O-])[C@@H](O)[C@H]1O
- phosphate (MNXM9; chebi:43474), HO4P, charge -2, SMILES [H]OP(=O)([O-])[O-]
- ATP (MNXM3; chebi:30616), C10H12N5O13P3, charge -4, SMILES NC1=NC=NC2=C1N=CN2[C@@H]1O[C@H](COP(=O)([O-])OP(=O)([O-])OP(=O)([O-])[O-])[C@@H](O)[C@H]1O
- H2O (WATER; mnx:WATER), H2O, charge 0, SMILES [H]O[H]
EC numbers: 3.6.3.1 (Transferred entry: 7.6.2.1)

The same reaction in each source database:
- ModelSEED rxn18324 (Mg2+-ATPase; 3.6.3.1-RXN.ce.metaexp.CPD-8396_CPD-8396; ATP phosphohydrolase (phospholipid-flipping); aminophospholipid-transporting ATPase; flippase; phospholipid-translocating ATPase): H2O [inside] + ATP [inside] + 1-20:0-2-18:1-phosphatidylserine [inside] = ADP [inside] + Phosphate [inside] + H+ [inside] + 1-20:0-2-18:1-phosphatidylserine [outside]
